Pathway: glycerophospholipid metabolism
Organism: Bacillus anthracis (strain A0248)

Class: Membrane lipid metabolism

Member: Glycerol-3-phosphate dehydrogenase [NAD(P)+], gene gpsA (BAA_1595), UniProt C3P592, EC 1.1.1.94
  dihydroxyacetone phosphate + NADH + H(+) => sn-glycerol 3-phosphate + NAD(+) [RHEA:11092]
  dihydroxyacetone phosphate + NADPH + H(+) => sn-glycerol 3-phosphate + NADP(+) [RHEA:11096]
  Location: Cytoplasm
  Evidence for the pathway: by sequence model
Member: Heptaprenylglyceryl phosphate synthase, gene pcrB (BAA_0358), UniProt C3PBN9, EC 2.5.1.n9
  sn-glycerol 1-phosphate + all-trans-heptaprenyl diphosphate = 3-heptaprenyl-sn-glycero-1-phosphate + diphosphate [RHEA:33495]
  Cofactors: Mg(2+)
  Function: Prenyltransferase that catalyzes in vivo the transfer of the heptaprenyl moiety of heptaprenyl pyrophosphate (HepPP; 35 carbon atoms) to the C3 hydroxyl of sn-glycerol-1-phosphate (G1P), producing heptaprenylglyceryl phosphate (HepGP). This reaction is an ether-bond-formation step in the biosynthesis of archaea-type G1P-based membrane lipids found in Bacillales.
  Evidence for the pathway: by sequence model
